Pathway figure: Metabolism and subcellular enrichment of phosphoinositides
Paper: Phosphoinositides as membrane organizers. York Posor, et al. Nat Rev Mol Cell Biol. 2022;23(12):797-816. PMC9117997, F1
Automatic matches of the figure's words to Homo sapiens gene names (unchecked): PIKFYVE, FIG4, INPP4A, INPP4B, OCRL, PTEN
Automatic matches of the figure's words to Mus musculus gene names (unchecked): oh, Pikfyve, Fig4, Inpp4a, Inpp4b, Ocrl, Pten

Caption: a | Chemical structure of phosphatidylinositol (PtdIns), a glycerophospholipid with myo-inositol as a head group. Note that only the 2′-hydroxy group of the inositol ring is in the axial position (that is, perpendicular to the plane of the inositol ring), while all others are equatorial. PtdIns is depicted in the 1-stearoyl (R1), 2-arachidonyl (R2) configuration, the most frequent acyl chain composition found in phosphoinositides. b | Phosphoinositide metabolism. Addition and removal of phosphate groups at the 3′-hydroxy, 4′-hydroxy and 5′-hydroxy groups of PtdIns by phosphoinositide kinases (blue) and phosphatases (red) creates seven distinct phosphoinositide species. Enzymatic interconversion of phosphoinositides creates a network in which formation of one species depends on the availability of another, meaning that the cellular levels of certain phosphoinositides are interdependent. Phosphoinositides enriched in the endolysosomal system (shaded yellow) versus the secretory pathway and the plasma membrane (shaded blue) are indicated. c | Subcellular enrichment of phosphoinositides. The spatiotemporally controlled activity of phosphoinositide kinases and phosphatases creates a distinctive enrichment of phosphoinositides across the cellular compartments. The plasma membrane is highly enriched in PtdIns 4,5-bisphosphate (PtdIns(4,5)P2). The Golgi apparatus and the trans-Golgi network (TGN) are characterized by PtdIns 4-phosphate (PtdIns4P), which is also present at the plasma membrane. By contrast, the endosomal compartments are dominated by 3′-phosphoinositides, with PtdIns 3-phosphate (PtdIns3P) being the signature lipid of early endosomes. A fraction of PtdIns3P is converted to PtdIns 3,5-bisphosphate (PtdIns(3,5)P2) on late endosomes. Lysosomes are unique in having a diverse complement of phosphoinositides in their membranes, likely depending on their functional and metabolic state. On multiple endocytic routes, PtdIns 3,4-bisphosphate (PtdIns(3,4)P2) is formed on nascent endocytic carriers before conversion to PtdIns3P in endocytic vesicles. ER, endoplasmic reticulum; MTM, myotubularin; MVB, multivesicular body; PI3K; phosphatidylinositol 3-kinase; PI4K, phosphatidylinositol 4-kinase; PIPKI, phosphatidylinositol 4-phosphate 5-kinase; PtdIns(3,4,5)P2, phosphatidylinositol 3,4,5-trisphosphate; PtdIns5P, phosphatidylinositol 5-phosphate.
